Regulon: Desal_2919 regulon
Organism: Desulfovibrio salexigens DSM 2638
Source: RegPrecise 3
Regulator type: Transcription factor
Size: 6 genes in 2 operons
Method: comparative genomics reconstruction; positions are relative to the first gene's start codon
Biological process: Hypothetical ABC transporter
Regulator family: GntR/Others
Regulator locus tag: Desal_2919
Regulog: Desal_2919 - Desulfovibrionales

Regulated operons:
Operon Desal_2919
  Site: AACTGGTTTAAACCAGTT at -105 (score 6.7)
  Desal_2919: transcriptional regulator, GntR family
Operon Desal_2918-Desal_2917-Desal_2916-Desal_2915-ugpQ
  Site: AACTGGTTTAAACCAGTT at -210 (score 6.7)
  Desal_2918: extracellular solute-binding protein family 3
  Desal_2917: polar amino acid ABC transporter, inner membrane subunit
  Desal_2916: polar amino acid ABC transporter, inner membrane subunit
  Desal_2915: ABC transporter related
  ugpQ (Desal_2914): Glycerophosphoryl diester phosphodiesterase (EC 3.1.4.46)
